Threonine and Lysine Metabolism in Plasmodium berghei
Subsystem of iAM_Pb448, a genome-scale metabolic model of Plasmodium berghei. It holds 1 reaction and 2 genes.
The model file names no subsystems; reactions are grouped by the subsystem or pathway that their identifiers have in BiGG, VMH, KEGG or MetaCyc, so a group may be only a fragment of its pathway.

1. Lysine decarboxylase (LYSDC), EC 4.1.1.18
   H+ + L-Lysine → 1,5-Diaminopentane + CO2  (cytosol)
   Genes: PBANKA_100340 or PBANKA_071570